MNXR102015: Sulfate derivative of norepinephrine exchange

Reaction: (R)-noradrenaline 4'-O-sulfate [side 1] = (R)-noradrenaline 4'-O-sulfate [side 2]
Mass and charge balanced. Transport between compartments.
Compounds:
- (R)-noradrenaline 4'-O-sulfate (MNXM12967; chebi:233044), C8H11NO6S, charge 0, SMILES [NH3+]C[C@H](O)C1=CC(O)=C(OS(=O)(=O)[O-])C=C1

The same reaction in each source database:
- BiGG EX_nrpphrsf_e (Sulfate derivative of norepinephrine exchange): Sulfate derivative of norepinephrine [model boundary] = Sulfate derivative of norepinephrine [extracellular]
- BiGG NRPPHRSFt (Norepinephrine sulfate transport (diffusion)): Sulfate derivative of norepinephrine [extracellular] = Sulfate derivative of norepinephrine [cytosol]
- VMH NRPPHRSFt: Sulfate derivative of norepinephrine [cytosol] => Sulfate derivative of norepinephrine [extracellular]
